Rho Signaling Participates in Membrane Fluidity Homeostasis
Rho Signaling Participates in Membrane Fluidity Homeostasis. Daniel Lockshon, et al. PLoS One. 2012;7(10):e45049. PMC3465289, F2

All proteins shown have been implicated in the CWI pathway or in control of Rho1. All three known Rho1 GEFs (Rom1, Rom2, and Tus1) and all four known Rho1 GAPs (Lrg1, Bem2, Bag7, and Sac7) are shown. Underlining indicates proteins found in the screen. Proteins drawn in red are those which when mutated cause sensitivity to C16:1 but not C18:1. Sac7 is drawn in blue because sac7Δ instead causes C16:1R C18:1S.

Automatic matches of the figure's words to Homo sapiens gene names (unchecked): ROM1, LRG1
